One subsystem of OptFlux repository model iVS941, a genome-scale metabolic model of Methanosarcina acetivorans C2A: 1 reaction and 1 gene.
The model file names no subsystems; reactions are grouped by the subsystem or pathway that their identifiers have in BiGG, VMH, KEGG or MetaCyc, so a group may be only a fragment of its pathway.

reaction | equation | compartment | EC | gene rule | PMID
S Adenosyl L methionine caffeoyl CoA 3 O methyltransferase | S Adenosyl L methionine + Caffeoyl CoA ⇌ S Adenosyl L homocysteine + Feruloyl CoA | cytosol | - | MA_RS03700 [MA0707] | -

Subsystem: Phenylalanine metabolism